Relations of Homo sapiens TPSB2 in Recon X, through Pathway Commons
The pairs below are inferred automatically from reactions and complexes. Any citations are for those, not for the pair itself.

TPSB2 catalyses a step that follows the step catalysed by ABCA1 [PMID 200, 1800960, 10574970, 14770309, 14770310, 18195088]; CPA1 [PMID 1309362, 1800960]; CPA2 [PMID 1309362, 1800960]; CPA6 [PMID 1309362, 1800960]; SLC3A1 [PMID 1800960, 10958334, 11546643, 18195088, 19184091]; SLC3A2 [PMID 200, 1800960, 10574970, 12634921, 14770309, 14770310 and 2 more]; SLC43A1 [PMID 1800960, 12930836, 14624363, 15659399]; SLC43A2 [PMID 1800960, 12930836, 14624363, 15659399]; SLC7A5 [PMID 1800960, 12634921, 14770309, 14770310, 19035290]; SLC7A6 [PMID 1800960, 14770309, 14770310]; SLC7A8 [PMID 200, 1800960, 10574970, 14770309, 14770310, 18195088]; SLC7A9 [PMID 1800960, 10958334, 11546643, 18195088, 19184091].
TPSB2 catalyses a step that precedes the step catalysed by ABCA1 [PMID 200, 1800960, 10574970, 14770309, 14770310, 18195088]; CPA1 [PMID 1309362, 1800960]; CPA2 [PMID 1309362, 1800960]; CPA6 [PMID 1309362, 1800960]; SLC38A1 [PMID 1348489, 1376926, 1800960, 7534987, 8954799, 10391915 and 8 more]; SLC38A4 [PMID 1348489, 1376926, 1800960, 7534987, 8954799, 10391915 and 8 more]; SLC3A2 [PMID 200, 1348489, 1376926, 1800960, 7534987, 8954799 and 13 more]; SLC43A1 [PMID 1800960, 12930836, 14624363, 15659399]; SLC43A2 [PMID 1800960, 12930836, 14624363, 15659399]; SLC6A14 [PMID 1348489, 1376926, 1800960, 7534987, 8954799, 10391915 and 9 more]; SLC7A1 [PMID 1348489, 1376926, 1800960, 7534987, 8954799, 10391915 and 8 more]; SLC7A2 [PMID 1348489, 1376926, 1800960, 7534987, 8954799, 10391915 and 8 more]; SLC7A3 [PMID 1348489, 1376926, 1800960, 7534987, 8954799, 10391915 and 8 more]; SLC7A5 [PMID 1800960, 14770309, 14770310]; SLC7A6 [PMID 1800960, 11546643, 14770309, 14770310, 18195088]; SLC7A7 [PMID 1800960, 11546643, 18195088]; SLC7A8 [PMID 200, 1800960, 10574970, 14770309, 14770310, 18195088].
TPSB2 controls consumption of Kinetensin 1-3 [PMID 1800960]; L-leucine [PMID 1800960].
TPSB2 controls production of Kinetensin 1-3 [PMID 1800960]; L-leucine [PMID 1800960].